Occurrence, Focal Seizure
Key event 1623, AOP-Wiki

Level of organisation: Tissue
Organ: brain
Component: process EEG with focal epileptiform discharges (HP:0011185), object neuron (CL:0000540), action occurrence
Upstream events: Increased Muscarinic Acetylcholine Receptors
Downstream events: Increased, glutamate
Taxa (evidence): rat (moderate), guinea pig (moderate)
Life stages: Adult (moderate)
Sex: Unspecific (moderate)

Part of:
- Acetylcholinesterase Inhibition Leading to Neurodegeneration (AOP 281, as key event)

How it works:
This key event is characterized as the start of synchronized neural signaling in a specific group of neurons. It is possible that when the ratio between excitatory (glutamatergic) over inhibitory (GABAergic) currents in brain tissue increases past the threshold of the network , seizure starts to occur (Miller, 2015). The initial occurrence of epileptiform activity, in specific regions of the brain, can begin a signaling cascade leading to seizure spread throughout the brain (i.e., secondary generalization leading to status epilepticus) (Kandel et al., 2013).
Acetylcholinesterase inhibition induced seizure
For the signaling cascade caused by acetylcholinesterase inhibition to continue to propagate, some studies suggest that stimulation specifically in the basolateral amygdala plays a key role in the development of seizure activity (McDonough Jr and Shih, 1997). Other studies indicate that the piriform cortex as well as the hippocampus also play a role in seizure development caused by nerve agents (Myhrer, 2007).

How it is measured or detected:
- An electrocorticogram record can be used to measure brain activity to monitor seizure development (Braitman and Sparenborg, 1989).
- Brain electroencephalographic (EEG) activity can also record the development of the seizure (Acon-Chen et al., 2016; Kandel et al., 2013).
- Whole cell recordings of spontaneous inhibitory postsynaptic currents and excitatory postsynaptic currents have also been used to study the initial seizures occurring from exposure to organophosphates (Miller, 2015).

Taxonomic applicability:
Taxa
Seizures have been observed and studied in many different species including vertebrate and invertebrates. Listed species above are specifically referenced in the cited sources.
Age
There is evidence indicating that in developing rat brains GABAergic activity might be excitatory, not inhibitory (Li and Xu, 2008). Increased sensitivity shown by younger individuals to some substances that induce seizures may possibly be affected by this phenomenon (Miller, 2015).
Sex
Both males and females can develop focal seizures, with some possible differences in sensitivity to certain forms of epileptic activity (Belelli et al., 1990). Despite some differences the effect of the key event is conserved for both sexes.

References:
Acon-Chen, C., J. A. Koenig, G. R. Smith, A. R. Truitt, T. P. Thomas and T. M. Shih (2016), "Evaluation of acetylcholine, seizure activity and neuropathology following high-dose nerve agent exposure and delayed neuroprotective treatment drugs in freely moving rats”, Toxicology Mechanisms and Methods 26(5): 378-388. DOI: 10.1080/15376516.2016.1197992.
Belelli, D., N. C. Lan and K. W. Gee (1990), "Anticonvulsant steroids and the GABA/benzodiazepine receptor-chloride ionophore complex”, Neuroscience & Biobehavioral Reviews 14(3): 315-322. DOI: https://doi.org/10.1016/S0149-7634(05)80041-7.
Braitman, D. J. and S. Sparenborg (1989), "MK-801 protects against seizures induced by the cholinesterase inhibitor soman”, Brain Research Bulletin 23(1-2): 145-148. DOI: 10.1016/0361-9230(89)90173-1.
Kandel, E., J. Schwartz, T. Jessell, S. Siegelbaum and A. J. Hudspeth (2013), “Seizures and Epilepsy”, in Principles of Neural Science, Fifth Edition, Blacklick, United States, McGraw-Hill Publishing: 1116-1139.
Li, K. and E. Xu (2008), "The role and the mechanism of gamma-aminobutyric acid during central nervous system development”, Neuroscience bulletin 24(3): 195-200. DOI: 10.1007/s12264-008-0109-3.
McDonough Jr, J. H. and T. M. Shih (1997), "Neuropharmacological mechanisms of nerve agent-induced seizure and neuropathology”, Neuroscience and Biobehavioral Reviews 21(5): 559-579. DOI: 10.1016/S0149-7634(96)00050-4.
Miller, S. L. (2015), The Efficacy of LY293558 in Blocking Seizures and Associated Morphological, and Behavioral Alterations Induced by Soman in Immature Male Rats and the Role of the M1 Muscarinic Acetylcholine Receptor in Organophosphate Induced Seizures. Doctor of philosophy in the neuroscience graduate program Doctoral dissertation, Uniformed Services University.
Myhrer, T. (2007), "Neuronal structures involved in the induction and propagation of seizures caused by nerve agents: Implications for medical treatment”, Toxicology 239(1-2): 1-14. DOI: 10.1016/j.tox.2007.06.099.